# two-component system, OmpR family, sensor histidine kinase PfeS
KEGG ortholog K19609
Symbol: pfeS, pirS
EC: 2.7.13.3

[Pathways]
Two-component system (map02020)

[Functional classification]
KEGG Orthology (KO) > Brite Hierarchies > Protein families: metabolism > Protein kinases
KEGG Orthology (KO) > Brite Hierarchies > Protein families: signaling and cellular processes > Two-component system
Enzymes > 2. Transferases > 2.7  Transferring phosphorus-containing groups > 2.7.13  Protein-histidine kinases > 2.7.13.3  histidine kinase
Protein kinases > Histidine kinases > OmpR family
Two-component system > OmpR family > PfeS-PfeR (enterobactin-dependent iron acquisition)

[Genes in model organisms]
Pseudomonas aeruginosa PAO1: PA0930, pfeS

[Cross-references]
COG: COG0642
GO: 0000155

[References]
Dean CR and Poole K. Expression of the ferric enterobactin receptor (PfeA) of Pseudomonas aeruginosa: involvement of a two-component regulatory system. Mol Microbiol 8:1095-103 (1993) PMID:8361354
Poole K and McKay GA. Iron acquisition and its control in Pseudomonas aeruginosa: many roads lead to Rome. Front Biosci 8:d661-86 (2003) doi:10.2741/1051
